Fatty acid beta-oxidation in Salmonella agona (strain SL483)

Class: Lipid metabolism

Member: Fatty acid oxidation complex subunit alpha, gene fadB (SeAg_B4213), UniProt B5EZW0, EC 4.2.1.17, 5.1.2.3, 5.3.3.8, 1.1.1.35
  a (3S)-3-hydroxyacyl-CoA + NAD(+) = a 3-oxoacyl-CoA + NADH + H(+) [RHEA:22432]
  a (3S)-3-hydroxyacyl-CoA = a (2E)-enoyl-CoA + H2O [RHEA:16105]
  a 4-saturated-(3S)-3-hydroxyacyl-CoA = a (3E)-enoyl-CoA + H2O [RHEA:20724]
  (3S)-3-hydroxybutanoyl-CoA = (3R)-3-hydroxybutanoyl-CoA [RHEA:21760]
  a (3Z)-enoyl-CoA = a 4-saturated (2E)-enoyl-CoA [RHEA:45900]
  a (3E)-enoyl-CoA = a 4-saturated (2E)-enoyl-CoA [RHEA:45228]
  Function: Involved in the aerobic and anaerobic degradation of long-chain fatty acids via beta-oxidation cycle. Catalyzes the formation of 3-oxoacyl-CoA from enoyl-CoA via L-3-hydroxyacyl-CoA. It can also use D-3-hydroxyacyl-CoA and cis-3-enoyl-CoA as substrate.
  Evidence for the pathway: by sequence model
Member: 3-ketoacyl-CoA thiolase, gene fadI (SeAg_B2529), UniProt B5EZS0, EC 2.3.1.16
  an acyl-CoA + acetyl-CoA = a 3-oxoacyl-CoA + CoA [RHEA:21564]
  Location: Cytoplasm
  Evidence for the pathway: by sequence model
Member: Fatty acid oxidation complex subunit alpha, gene fadJ (SeAg_B2528), UniProt B5EZR9, EC 4.2.1.17, 5.1.2.3, 1.1.1.35
  a (3S)-3-hydroxyacyl-CoA = a (2E)-enoyl-CoA + H2O [RHEA:16105]
  a 4-saturated-(3S)-3-hydroxyacyl-CoA = a (3E)-enoyl-CoA + H2O [RHEA:20724]
  a (3S)-3-hydroxyacyl-CoA + NAD(+) = a 3-oxoacyl-CoA + NADH + H(+) [RHEA:22432]
  (3S)-3-hydroxybutanoyl-CoA = (3R)-3-hydroxybutanoyl-CoA [RHEA:21760]
  Location: Cytoplasm
  Evidence for the pathway: by sequence model
